SETX
Organism: Homo sapiens
Identifier: Q7Z333
Protein name: Helicase senataxin

Regulation collected from pathway and interaction resources:
- Binding partners, no direction known: BRCA1 [HINT, Lit-BM-17; PMID 25184681, 25699710]; SUMO1 [HINT, LMPID; PMID 16524884, 24244371]; UBE2I [HINT, SPIKE; PMID 24244371, 20936779]

Intercellular roles and location: intracellular